Fatty acid hydroxy fatty acids (FAHFA)
======================================

SwissLipids class SLM:000508839.
Parent class: Fatty acid esters
ChEBI: CHEBI:84426
Lipid structures in the class: 19